Organism: Homo sapiens
Source: HPA subcellular, additional location

Members (2):
1. RSPH10B, RSPH10B2

Category: Cytosol;Microtubules;Plasma membrane